A human signalling or metabolic network element (an asterisk marks a variant)

[Definition]
PINK1 -> PRKN -> Outer_membrane_protein

[Steps]
Step 1: PINK1 activates PRKN.
Step 2: PRKN activates Outer_membrane_protein (CISD1, CISD2, FAF2, FKBP8, TOMM70, HK1).

[Genes]
  PINK1; PTEN induced kinase 1 (GeneID 65018)
  PRKN; parkin RBR E3 ubiquitin protein ligase (GeneID 5071)
  CISD1; CDGSH iron sulfur domain 1 (GeneID 55847)
  CISD2; CDGSH iron sulfur domain 2 (GeneID 493856)
  FAF2; Fas associated factor family member 2 (GeneID 23197)
  FKBP8; FKBP prolyl isomerase 8 (GeneID 23770)
  TOMM70; translocase of outer mitochondrial membrane 70 (GeneID 9868)
  HK1; hexokinase 1 (GeneID 3098)

The network described above: PINK-Parkin-independent ubiquitin-mediated mitophagy, ubiquitin E3 ligase
KEGG network element N01757, Homo sapiens
Type: Reference

[Network maps]
  Mitophagy (nt06536)

[Pathways]
  Mitophagy - animal (hsa04137)

[References]
  Palikaras K et al. Mechanisms of mitophagy in cellular homeostasis, physiology and pathology. Nat Cell Biol 20:1013-1022 (2018) doi:10.1038/s41556-018-0176-2
  Yoo SM and Jung YK. A Molecular Approach to Mitophagy and Mitochondrial Dynamics. Mol Cells 41:18-26 (2018) doi:10.14348/molcells.2018.2277
  Sarraf SA et al. Landscape of the PARKIN-dependent ubiquitylome in response to mitochondrial depolarization. Nature 496:372-6 (2013) doi:10.1038/nature12043
  Ordureau A et al. Dynamics of PARKIN-Dependent Mitochondrial Ubiquitylation in Induced Neurons and Model Systems Revealed by Digital Snapshot Proteomics. Mol Cell 70:211-227.e8 (2018) doi:10.1016/j.molcel.2018.03.012
  Herhaus L and Dikic I. Expanding the ubiquitin code through post-translational modification. EMBO Rep 16:1071-83 (2015) doi:10.15252/embr.201540891
